porphyran degradation (MetaCyc pathway)

7 reactions in ModelSEED biochemistry, ordered through shared intermediates.

1. H2O + Porphyrans <=> LS6-G + Neoagaro-oligosaccharides
  beta-porphyranase, rxn22888; EC 3.2.1.178
2. H2O + Agaroses <=> 3,6-anhydro-alpha-L-galactopyranosyl-(1->3)-D-galactose + neoagarotetraose
  RXN-12423.c, rxn22889; EC 3.2.1.81
3. H2O + 3,6-anhydro-alpha-L-galactopyranosyl-(1->3)-D-galactose <=> beta D-Galactose + 3,6-anhydro-alpha-L-galactopyranose
  3,6-anhydro-alpha-L-galactosidase, rxn22894; EC 3.2.1.159; dG'0 -3.1 +/- 0.5 kcal/mol (eQuilibrator)
4. H2O + neoagarotetraose <=> 3,6-anhydro-alpha-L-galactopyranose + agarotriose
  RXN-12427.c, rxn22895; EC 3.2.1.159; dG'0 -3.1 +/- 0.5 kcal/mol (eQuilibrator)
5. H2O + neoagarohexaose <=> 3,6-anhydro-alpha-L-galactopyranose + agaropentaose
  RXN-12429.c, rxn22898; EC 3.2.1.159; dG'0 -3.1 +/- 0.5 kcal/mol (eQuilibrator)
6. H2O + 3,6-anhydro-alpha-L-galactopyranosyl-(1->3)-D-galactose <=> Galactose + 3,6-anhydro-alpha-L-galactopyranose
  3,6-anhydro-alpha-L-galactosidase, rxn41483; dG'0 -1.6 +/- 0.6 kcal/mol (eQuilibrator)
7. H2O + Agaroses <=> neoagarotetraose + neoagarohexaose
  RXN-12424.c, rxn22891; EC 3.2.1.81

Classes: Polysaccharide Degradation; Polymeric Compound Degradation; Carbohydrate Degradation; Degradation/Utilization/Assimilation